# IFNA7
Organism: Homo sapiens
Protein name: Interferon alpha-7

Receptors in cell-cell communication lists:
IFNAR1 (Interferon alpha/beta receptor 1): listed by CellCall (via LIANA), CellTalkDB, ConnectomeDB2025, Guide to Pharmacology (via LIANA), LRdb, NicheNet v1, NicheNet v2, OmniPath ligrecextra, Pavlicev 2017, Ramilowski 2015, connectomeDB2020, iTALK; secreted ligand; literature supported; stimulation; PMID 21856167
IFNAR2 (Interferon alpha/beta receptor 2): listed by CellCall (via LIANA), CellTalkDB, ConnectomeDB2025, Guide to Pharmacology (via LIANA), LRdb, NicheNet v1, NicheNet v2, OmniPath ligrecextra, Pavlicev 2017, Ramilowski 2015, connectomeDB2020, iTALK; secreted ligand; literature supported; stimulation; PMID 21856167, 8969169
IFNAR1+IFNAR2: listed by CellCall (via LIANA), CellChatDB (via LIANA), CellChatDB v2, CellPhoneDB v5, Cellinker (via LIANA), ICELLNET (via LIANA), ICELLNET v2, LIANA consensus, OmniPath ligrecextra; IFN-I signalling; secreted signaling; KEGG: hsa04060; Signaling by Interferon; ligand-receptor; Cytokine: type 2; PMID 15032600, 21856167
IFNA2+IFNAR1+IFNAR2: listed by CellPhoneDB (via LIANA), OmniPath ligrecextra